Text mining of the figure suggests these Homo sapiens genes: PEPD, LAP3, PEPB

Caption: Key metabolic pathways (glutathione metabolic pathway) [] involved in the interaction between GNPs and HDFs and the key metabolites involved
Paper: Comparative study of the effects of gold and silver nanoparticles on the metabolism of human dermal fibroblasts. Yan Huang, et al. Regen Biomater. 2020 Mar;7(2):221-232. PMC7147366, F3
Pathway figure: Key metabolic pathways (glutathione metabolic pathway)  involved in the interaction between GNPs and HDFs and the key metabolites involved
